Pyrimidine metabolism (KEGG pathway; reactions matched in BKMS-react) (part 1 of 2)

1. thymidylate + H2O = thymidine + phosphate
   enzyme:  (EC 3.1.3); alkaline phosphatase (EC 3.1.3.1) [Homo sapiens ALPP, ALPI, ALPG, ALPL; Mus musculus Iap, Alpg, Alpl; Saccharomyces cerevisiae S288C PHO8; Escherichia coli K-12 phoA; Bacillus subtilis subsp. subtilis str. 168 phoB, phoA, phoD]; acid phosphatase (EC 3.1.3.2) [Homo sapiens ACP7, ACP5, ACP1, ACP2, ACP3; Mus musculus Acp7, Acp5, Acp1, Acp2, Acp3; Saccharomyces cerevisiae S288C PHO3, PHO5, PHO11, PHO12, DIA3, LTP1; Escherichia coli K-12 aphA; Arabidopsis thaliana PAP10, PAP11, PAP12, PAP13, PAP15, PAP17, PAP18, PAP19, PAP20, PAP21, PAP22, PAP23]; nucleotidase (EC 3.1.3.31); polynucleotide 3'-phosphatase (EC 3.1.3.32) [Homo sapiens PNKP; Mus musculus Pnkp; Saccharomyces cerevisiae S288C TPP1; Arabidopsis thaliana ZDP]; deoxynucleotide 3'-phosphatase (EC 3.1.3.34); thymidylate 5'-phosphatase (EC 3.1.3.35) [Homo sapiens NT5E; Mus musculus Nt5e]; 5'-nucleotidase (EC 3.1.3.5) [Homo sapiens NT5C1A, NT5C1B, NT5C3A, NT5C3B, NT5C2, NT5E, ACP3; Mus musculus Nt5c1a, Nt5c1b, Nt5c3a, Nt5c3b, Nt5c2, Nt5e, Acp3; Saccharomyces cerevisiae S288C SMN1; Escherichia coli K-12 nagD, surE, ushA, yjjG, yrfG; Bacillus subtilis subsp. subtilis str. 168 yfkN, suhB, yutF]; 5'-deoxynucleotidase (EC 3.1.3.89) [Homo sapiens NT5C1A, NT5E, HDDC2; Mus musculus Nt5c1a, Nt5e, Hddc2; Saccharomyces cerevisiae S288C YBR242W, YGK1; Escherichia coli K-12 yfbR]
   note: natural substrates
   ids: KEGG R01569; MetaCyc THYMIDYLATE-5-PHOSPHATASE-RXN; SABIO-RK 479; BRENDA BR10688
2. 2 ATP + L-glutamine + hydrogencarbonate + H2O = 2 ADP + phosphate + L-glutamate + carbamoyl phosphate
   enzyme: carbamoyl-phosphate synthase (ammonia) (EC 6.3.4.16) [Homo sapiens CPS1, CAD; Mus musculus Cps1, Cad; Saccharomyces cerevisiae S288C CPA2, URA2; Escherichia coli K-12 carB; Arabidopsis thaliana CARB; Bacillus subtilis subsp. subtilis str. 168 pyrAB, carB]; carbamoyl-phosphate synthase (glutamine-hydrolysing) (EC 6.3.5.5) [Homo sapiens CAD; Mus musculus Cad; Saccharomyces cerevisiae S288C CPA1, CPA2, URA2; Escherichia coli K-12 carA, carB; Arabidopsis thaliana CARA, CARB; Bacillus subtilis subsp. subtilis str. 168 pyrAA, pyrAB, carA, carB]
   note: multi-step reaction (see R00256+R10948+R10949+R01395); natural substrates, multi-step reaction
   ids: KEGG R00575; MetaCyc CARBPSYN-RXN; SABIO-RK 203; BRENDA BR152
3. ATP + UTP + L-Glutamine + H2O <=> ADP + Orthophosphate + CTP + L-Glutamate
   enzyme: CTP synthase (glutamine hydrolysing) (EC 6.3.4.2) [Homo sapiens CTPS1, CTPS2; Mus musculus Ctps1, Ctps2; Saccharomyces cerevisiae S288C URA7, URA8; Escherichia coli K-12 pyrG; Bacillus subtilis subsp. subtilis str. 168 pyrG]
   note: two-step reaction (see R00256+R00571); natural substrates
   ids: KEGG R00573; MetaCyc CTPSYN-RXN; SABIO-RK 459; BRENDA BR48389
4. 5,6-dihydrouracil + H2O = 3-ureidopropanoate
   enzyme: maleimide hydrolase (EC 3.5.2.16); dihydropyrimidinase (EC 3.5.2.2) [Homo sapiens DPYS; Mus musculus Dpys; Arabidopsis thaliana PYD2]
   note: natural substrates
   ids: KEGG R02269; MetaCyc DIHYDROPYRIMIDINASE-RXN; SABIO-RK 503; BRENDA BR22718
5. 5,6-dihydrouracil + NAD+ = uracil + NADH + H+
   enzyme: dihydropyrimidine dehydrogenase (NAD+) (EC 1.3.1.1) [Escherichia coli K-12 preA, preT]; dihydropyrimidine dehydrogenase (NADP+) (EC 1.3.1.2) [Homo sapiens DPYD; Mus musculus Dpyd; Arabidopsis thaliana PYD1]
   note: natural substrates
   ids: KEGG R00977; MetaCyc DIHYDROURACIL-DEHYDROGENASE-NAD+-RXN; SABIO-RK 470; BRENDA BR33754
6. 5,6-dihydrouracil + NADP+ = uracil + NADPH + H+
   enzyme: dihydropyrimidine dehydrogenase (NAD+) (EC 1.3.1.1) [Escherichia coli K-12 preA, preT]; dihydropyrimidine dehydrogenase (NADP+) (EC 1.3.1.2) [Homo sapiens DPYD; Mus musculus Dpyd; Arabidopsis thaliana PYD1]
   note: natural substrates
   ids: KEGG R00978; MetaCyc 1.3.1.2-RXN; SABIO-RK 471; BRENDA BR33762
7. 2'-deoxycytidine + H2O = 2'-deoxyuridine + NH3
   enzyme: dCMP deaminase (EC 3.5.4.12) [Homo sapiens DCTD; Mus musculus Dctd; Saccharomyces cerevisiae S288C DCD1]; cytidine deaminase (EC 3.5.4.5) [Homo sapiens CDA; Mus musculus Cda; Saccharomyces cerevisiae S288C CDD1; Escherichia coli K-12 cdd; Arabidopsis thaliana CDA1, CDA2, CDA3, CDA5, CDA6, CDA7, CDA8; Bacillus subtilis subsp. subtilis str. 168 cdd]
   note: natural substrates
   ids: KEGG R02485; MetaCyc CYTIDEAM-RXN; SABIO-RK 364; BRENDA BR22735
8. 2'-deoxycytidine + ATP = 2'-deoxycytidine 5'-phosphate + ADP
   enzyme: deoxyguanosine kinase (EC 2.7.1.113) [Homo sapiens DCK, DGUOK; Mus musculus Dck, Dguok; Bacillus subtilis subsp. subtilis str. 168 dgk]; deoxynucleoside kinase (EC 2.7.1.145); adenosine kinase (EC 2.7.1.20) [Homo sapiens ADK; Mus musculus Adk; Saccharomyces cerevisiae S288C ADO1; Arabidopsis thaliana ADK1, ADK2]; thymidine kinase (EC 2.7.1.21) [Homo sapiens TK1, TK2; Mus musculus Tk1, Tk2; Escherichia coli K-12 tdk; Arabidopsis thaliana TK1A, TK1B; Bacillus subtilis subsp. subtilis str. 168 tdk]; cytidine kinase (EC 2.7.1.213); deoxycytidine kinase (EC 2.7.1.74) [Homo sapiens DCK, TK2; Mus musculus Dck, Tk2; Bacillus subtilis subsp. subtilis str. 168 dck]; 2'-deoxyadenosine kinase (EC 2.7.1.76) [Homo sapiens DCK, DGUOK; Mus musculus Dck, Dguok; Bacillus subtilis subsp. subtilis str. 168 dck]
   note: natural substrates
   ids: KEGG R01666; MetaCyc RXN-14093; SABIO-RK 481; BRENDA BS353765
9. (S)-dihydroorotate + H2O = N-carbamoyl-L-aspartate
   enzyme: dihydroorotase (EC 3.5.2.3) [Homo sapiens CAD; Mus musculus Cad; Saccharomyces cerevisiae S288C URA4; Escherichia coli K-12 pyrC; Arabidopsis thaliana PYR4; Bacillus subtilis subsp. subtilis str. 168 pyrC]
   note: natural substrates
   ids: KEGG R01993; MetaCyc DIHYDROOROT-RXN; SABIO-RK 399; BRENDA BR26106
10. (S)-dihydroorotate + NAD+ = orotate + NADH + H+
   enzyme: dihydroorotate dehydrogenase (NAD+) (EC 1.3.1.14) [Bacillus subtilis subsp. subtilis str. 168 pyrD]
   note: natural substrates
   ids: KEGG R01869; MetaCyc OROTATE-REDUCTASE-NADH-RXN; SABIO-RK 486; BRENDA BR36799
11. (S)-dihydroorotate + fumarate = orotate + succinate
   enzyme: dihydroorotate dehydrogenase (fumarate) (EC 1.3.98.1) [Saccharomyces cerevisiae S288C URA1]
   note: natural substrates
   ids: KEGG R01867; MetaCyc RXN-9929; SABIO-RK 7103; BRENDA BR49571
12. (S)-dihydroorotate + a quinone = orotate + a quinol
   enzyme: dihydroorotate dehydrogenase (quinone) (EC 1.3.5.2) [Homo sapiens DHODH; Mus musculus Dhodh; Escherichia coli K-12 pyrD; Arabidopsis thaliana PYRD]
   note: natural substrates
   ids: KEGG R01868; BRENDA BR48993
13. orotidine 5'-phosphate = UMP + CO2
   enzyme: orotidine-5'-phosphate decarboxylase (EC 4.1.1.23) [Homo sapiens UMPS; Mus musculus Umps; Saccharomyces cerevisiae S288C URA3; Escherichia coli K-12 pyrF; Arabidopsis thaliana PYRE-F; Bacillus subtilis subsp. subtilis str. 168 pyrF]
   note: natural substrates
   ids: KEGG R00965; MetaCyc OROTPDECARB-RXN; SABIO-RK 463; BRENDA BR284
14. orotidine 5'-phosphate + diphosphate = orotate + 5-phospho-alpha-D-ribose 1-diphosphate
   enzyme: orotate phosphoribosyltransferase (EC 2.4.2.10) [Homo sapiens UMPS; Mus musculus Umps; Saccharomyces cerevisiae S288C URA5, URA10; Escherichia coli K-12 pyrE; Arabidopsis thaliana PYRE-F; Bacillus subtilis subsp. subtilis str. 168 pyrE]
   note: natural substrates
   ids: KEGG R01870; MetaCyc OROPRIBTRANS-RXN; SABIO-RK 401; BRENDA BR44268
15. uracil + H2O + acceptor = barbiturate + reduced acceptor
   enzyme: uracil/thymine dehydrogenase (EC 1.17.99.4)
   note: natural substrates, generic
   ids: KEGG R00976; MetaCyc URACIL-DEHYDROGENASE-RXN; BRENDA BR29372
16. thymine + H2O + acceptor = 5-methylbarbiturate + reduced acceptor
   enzyme: uracil/thymine dehydrogenase (EC 1.17.99.4)
   note: Forms part of the oxidative pyrimidine-degrading pathway in some microorganisms, along with EC 3.5.2.1 and EC 3.5.1.95.  Mammals, plants and other microorganisms utilize the reductive pathway, comprising EC 1.3.1.1 or EC 1.3.1.2, EC 3.5.2.2 and EC 3.5.1.6, with the ultimate degradation products being an L-amino acid, NH(3) and CO(2).  Formerly EC 1.1.99.19 and EC 1.2.99.1.; natural substrates, generic
   ids: KEGG R01413; MetaCyc RXN-8646; BRENDA BR48668
17. 5,10-methylenetetrahydrofolate + dUMP = dihydrofolate + dTMP
   enzyme: thymidylate synthase (EC 2.1.1.45) [Homo sapiens TYMS; Mus musculus Tyms; Saccharomyces cerevisiae S288C CDC21; Escherichia coli K-12 thyA; Arabidopsis thaliana THY-1, THY-2; Bacillus subtilis subsp. subtilis str. 168 thyA1, thyA2]
   note: natural substrates
   ids: KEGG R02101; MetaCyc THYMIDYLATESYN-RXN; SABIO-RK 88; BRENDA BR43900,BS319728
18. 5,10-methylenetetrahydrofolate + H2O + deoxycytidylate = tetrahydrofolate + 5-hydroxymethyldeoxycytidylate
   enzyme: deoxycytidylate 5-hydroxymethyltransferase (EC 2.1.2.8); cytidylate 5-hydroxymethyltransferase (EC 2.1.2.B2)
   note: natural substrates
   ids: KEGG R01669; MetaCyc 2.1.2.8-RXN; BRENDA BR43946
19. 5,10-methylenetetrahydrofolate + dUMP + NADPH + H+ = dTMP + tetrahydrofolate + NADP+
   enzyme: dihydrofolate reductase (EC 1.5.1.3) [Homo sapiens DHFR2, DHFR; Mus musculus Dhfr; Saccharomyces cerevisiae S288C DFR1; Escherichia coli K-12 folA, folM; Arabidopsis thaliana THY-1, THY-2; Bacillus subtilis subsp. subtilis str. 168 dfrA]; thymidylate synthase (FAD) (EC 2.1.1.148)
   note: natural substrates
   ids: KEGG R06613; MetaCyc RXN-8850; SABIO-RK 7840; BRENDA BR47450
20. carbamoyl phosphate + L-aspartate = phosphate + N-carbamoyl-L-aspartate
   enzyme: aspartate carbamoyltransferase (EC 2.1.3.2) [Homo sapiens CAD; Mus musculus Cad; Saccharomyces cerevisiae S288C URA2; Escherichia coli K-12 pyrB; Arabidopsis thaliana PYRB; Bacillus subtilis subsp. subtilis str. 168 pyrB]
   note: natural substrates
   ids: KEGG R01397; MetaCyc ASPCARBTRANS-RXN; SABIO-RK 398; BRENDA BR43949
21. uracil + D-ribose 5-phosphate = pseudouridine 5'-phosphate + H2O
   enzyme: pseudouridylate synthase (EC 4.2.1.70) [Escherichia coli K-12 psuG; Arabidopsis thaliana PUMY]
   note: natural substrates
   ids: KEGG R01055; MetaCyc RXN0-5398; BRENDA BR447
22. ATP + pseudouridine = ADP + pseudouridine 5'-phosphate
   enzyme: pseudouridine kinase (EC 2.7.1.83) [Escherichia coli K-12 psuK; Arabidopsis thaliana PUKI]
   note: natural substrates
   ids: KEGG R03315; MetaCyc PSEUDOURIDINE-KINASE-RXN; BRENDA BR47387
23. ATP + thiamine phosphate = ADP + thiamine diphosphate
   enzyme: thymidine kinase (EC 2.7.1.21) [Homo sapiens TK1, TK2; Mus musculus Tk1, Tk2; Escherichia coli K-12 tdk; Arabidopsis thaliana TK1A, TK1B; Bacillus subtilis subsp. subtilis str. 168 tdk]; T2-induced deoxynucleotide kinase (EC 2.7.4.12); (deoxy)nucleoside-phosphate kinase (EC 2.7.4.13); thiamine-phosphate kinase (EC 2.7.4.16) [Escherichia coli K-12 thiL; Bacillus subtilis subsp. subtilis str. 168 thiL]; adenylate kinase (EC 2.7.4.3) [Homo sapiens AK1, AK2, AK5, AK6, AK7, AK8; Mus musculus Ak1, Ak2, Ak5, Ak6, Ak7, Ak8; Saccharomyces cerevisiae S288C ADK1, FAP7; Escherichia coli K-12 adk; Arabidopsis thaliana ADK, At5g47840, ADK2, ADK1, At5g35170, At2g39270, AAK6, At3g01820; Bacillus subtilis subsp. subtilis str. 168 adk]; nucleoside-phosphate kinase (EC 2.7.4.4) [Homo sapiens AK1, AK4, AK9; Mus musculus Ak1, Ak4, Ak9]; guanylate kinase (EC 2.7.4.8) [Homo sapiens GUK1; Mus musculus Guk1; Saccharomyces cerevisiae S288C GUK1; Escherichia coli K-12 gmk; Arabidopsis thaliana GK-1, GK-2, GK3; Bacillus subtilis subsp. subtilis str. 168 gmk]; dTMP kinase (EC 2.7.4.9) [Homo sapiens DTYMK; Mus musculus Dtymk; Saccharomyces cerevisiae S288C CDC8; Escherichia coli K-12 tmk; Arabidopsis thaliana ZEU1; Bacillus subtilis subsp. subtilis str. 168 tmk]
   note: natural substrates
   ids: KEGG R00617,R02094; MetaCyc DTMPKI-RXN,THI-P-KIN-RXN; SABIO-RK 1007,14622,91; BRENDA BR47844,BR48076
24. 3-hydroxypropanoate + NADP+ = malonate semialdehyde + NADPH + H+
   enzyme: malonyl-CoA reductase (malonate semialdehyde-forming) (EC 1.2.1.75);  (EC 1.1.1); alcohol dehydrogenase (NADP+) (EC 1.1.1.2) [Homo sapiens AKR1A1, AKR7A3; Mus musculus Akr1a1; Saccharomyces cerevisiae S288C ADH6, ADH7, YPR1; Escherichia coli K-12 ahr, dkgA, dkgB, gpr, yahK, yeaE, yqhD]; serine 3-dehydrogenase (NADP+) (EC 1.1.1.276) [Escherichia coli K-12 ydfG]; 3-hydroxypropionate dehydrogenase (NADP+) (EC 1.1.1.298) [Escherichia coli K-12 rutE, ydfG]
   note: natural substrates
   ids: KEGG R09289; MetaCyc RXN-8974; SABIO-RK 12224; BRENDA BR49111
25. ATP + (d)CMP = ADP + (d)CDP
   enzyme: (deoxy)nucleoside-phosphate kinase (EC 2.7.4.13); UMP/CMP kinase (EC 2.7.4.14) [Homo sapiens CMPK2, CMPK1; Mus musculus Cmpk2, Cmpk1; Saccharomyces cerevisiae S288C URA6; Arabidopsis thaliana UMK1, UMK2, UMK3]; (d)CMP kinase (EC 2.7.4.25) [Escherichia coli K-12 cmk; Bacillus subtilis subsp. subtilis str. 168 cmk]; adenylate kinase (EC 2.7.4.3) [Homo sapiens AK1, AK2, AK5, AK6, AK7, AK8; Mus musculus Ak1, Ak2, Ak5, Ak6, Ak7, Ak8; Saccharomyces cerevisiae S288C ADK1, FAP7; Escherichia coli K-12 adk; Arabidopsis thaliana ADK, At5g47840, ADK2, ADK1, At5g35170, At2g39270, AAK6, At3g01820; Bacillus subtilis subsp. subtilis str. 168 adk]; dTMP kinase (EC 2.7.4.9) [Homo sapiens DTYMK; Mus musculus Dtymk; Saccharomyces cerevisiae S288C CDC8; Escherichia coli K-12 tmk; Arabidopsis thaliana ZEU1; Bacillus subtilis subsp. subtilis str. 168 tmk]
   note: natural substrates
   ids: KEGG R01665; MetaCyc RXN-7913; SABIO-RK 84; BRENDA BR49405
26. 5-methylcytosine + H2O = thymine + NH3
   enzyme: cytosine deaminase (EC 3.5.4.1) [Saccharomyces cerevisiae S288C FCY1; Escherichia coli K-12 codA]; creatinine deaminase (EC 3.5.4.21)
   note: natural substrates
   ids: KEGG R01411; MetaCyc RXN-14197; BRENDA BS140966
27. UTP + H2O + H+/in = UDP + phosphate + H+/out
   enzyme: acid phosphatase (EC 3.1.3.2) [Homo sapiens ACP7, ACP5, ACP1, ACP2, ACP3; Mus musculus Acp7, Acp5, Acp1, Acp2, Acp3; Saccharomyces cerevisiae S288C PHO3, PHO5, PHO11, PHO12, DIA3, LTP1; Escherichia coli K-12 aphA; Arabidopsis thaliana PAP10, PAP11, PAP12, PAP13, PAP15, PAP17, PAP18, PAP19, PAP20, PAP21, PAP22, PAP23]; 5'-nucleotidase (EC 3.1.3.5) [Homo sapiens NT5C1A, NT5C1B, NT5C3A, NT5C3B, NT5C2, NT5E, ACP3; Mus musculus Nt5c1a, Nt5c1b, Nt5c3a, Nt5c3b, Nt5c2, Nt5e, Acp3; Saccharomyces cerevisiae S288C SMN1; Escherichia coli K-12 nagD, surE, ushA, yjjG, yrfG; Bacillus subtilis subsp. subtilis str. 168 yfkN, suhB, yutF]; 3-phytase (EC 3.1.3.8) [Bacillus subtilis subsp. subtilis str. 168 phy]; nucleoside-triphosphate phosphatase (EC 3.6.1.15) [Homo sapiens SMPDL3A, DDX20, ENTPD4, ENTPD7, NTPCR; Mus musculus Smpdl3a, Ddx20, Entpd4, Entpd7, Ntpcr; Bacillus subtilis subsp. subtilis str. 168 ygaC]; thiamine-triphosphatase (EC 3.6.1.28) [Homo sapiens THTPA; Mus musculus Thtpa]; thymidine-triphosphatase (EC 3.6.1.39); UDP-sugar diphosphatase (EC 3.6.1.45) [Escherichia coli K-12 ushA]; apyrase (EC 3.6.1.5) [Homo sapiens ENTPD1, ENTPD2, ENTPD3, ENTPD8; Mus musculus Entpd1, Entpd2, Entpd3, Entpd8; Saccharomyces cerevisiae S288C YND1; Arabidopsis thaliana APY1, APY2, APY3, APY4, APY5, APY6, APY7]; nucleoside diphosphate phosphatase (EC 3.6.1.6) [Homo sapiens CANT1, ENTPD4, ENTPD5, ENTPD6; Mus musculus Cant1, Entpd4, Entpd5, Entpd6; Bacillus subtilis subsp. subtilis str. 168 ygaC]; nucleotide diphosphatase (EC 3.6.1.9) [Homo sapiens ASMTL, ENPP1, ENPP3, NUDT15; Mus musculus Enpp1, Enpp3, Nudt15; Saccharomyces cerevisiae S288C NPP1, NPP2, YOR111W; Escherichia coli K-12 yhdE, nudI; Bacillus subtilis subsp. subtilis str. 168 maf]; ATP-independent RNA helicase (EC 3.6.1.B17); RNA helicase (EC 3.6.4.13) [Homo sapiens AQR, DDX19A, DDX19B, DDX10, DDX17, DDX18, DDX1, DDX20, DDX21, DDX23, DDX24, DDX25; Mus musculus Aqr, Ddx19a, Ddx10, Ddx17, Ddx18, Ddx1, Ddx20, Ddx21, Ddx24, Ddx25, Ddx27, Ddx28; Saccharomyces cerevisiae S288C SLH1, BRR2, DBP10, DBP1, DBP2, DBP3, HCA4, DBP5, DBP6, DBP7, DBP8, DBP9; Escherichia coli K-12 dbpA, deaD, hrpA, hrpB, rhlB, rhlE, srmB; Arabidopsis thaliana At2g47680, At3g62310, At1g27900, At3g26560, MEE29, At4g16680, At4g18465, At4g01020, At5g10370, FAS4, At2g35920, At1g48650; Bacillus subtilis subsp. subtilis str. 168 cshA, cshB, dbpA, yfmL]; chaperonin ATPase (protein-folding, protecting from aggregation, protein stabilizing) (EC 3.6.4.B10); archaeal flagellar ATPase (EC 3.6.4.B6); DNA 5'-3' helicase (EC 5.6.2.3) [Homo sapiens DDX11, DNA2, ERCC2, BRIP1, HELB, TWNK, PIF1, UPF1, SETX, IGHMBP2, ZGRF1; Mus musculus Ddx11, Dna2, Ercc2, Brip1, Helb, Twnk, Pif1, Upf1, Setx, Ighmbp2, Zgrf1; Saccharomyces cerevisiae S288C CHL1, DNA2, HCS1, PIF1, RAD3, NAM7, RRM3, SEN1; Escherichia coli K-12 dinG, dnaB, recD, traI, yoaA; Arabidopsis thaliana XPD, JHS1, UPF1, At1g30680; Bacillus subtilis subsp. subtilis str. 168 dnaC, recD2, ypvA]; DNA 3'-5' helicase (EC 5.6.2.4) [Homo sapiens ASCC3, BLM, POLQ, ERCC3, FBH1, HELQ, HFM1, MCM8, MCM9, RECQL, RECQL4, RECQL5; Mus musculus Ascc3, Blm, Ercc3, Fbh1, Helq, Hfm1, Mcm8, Mcm9, Recql, Recql4, Recql5, Wrn; Saccharomyces cerevisiae S288C HFM1, HMI1, HRQ1, MPH1, SSL2, SGS1, SRS2; Escherichia coli K-12 helD, lhr, priA, recB, recG, recQ, rep, uvrD; Arabidopsis thaliana MCM8, MCM9, MER3, RECG1, RECQL2, RECQL1, RECQL3, RECQL4A, RECQL4B, RECQL5, RECQSIM, SRS2; Bacillus subtilis subsp. subtilis str. 168 addA, mrfA, pcrA, priA, recG, recQ, recS, yjcD]; P-type H+-exporting transporter (EC 7.1.2.1) [Saccharomyces cerevisiae S288C PMA1, PMA2; Arabidopsis thaliana AHA10, AHA11, AHA1, AHA2, AHA3, AHA4, AHA5, AHA6, AHA7, AHA8, AHA9]; H+-transporting two-sector ATPase (EC 7.1.2.2) [Homo sapiens ATP5F1B, ATP6V1A; Mus musculus Atp5f1b, Atp6v1a; Saccharomyces cerevisiae S288C ATP2, VMA1; Escherichia coli K-12 atpA, atpD, fliI; Arabidopsis thaliana atpA, At5g08670, At5g08690, At5g08680, atpB, VHA-A, YMF19; Bacillus subtilis subsp. subtilis str. 168 atpA, atpD, fliI]; ABC-type xenobiotic transporter (EC 7.6.2.2) [Homo sapiens ABCA3, ABCB5, ABCG2, ABCB1, ABCC1, ABCC2, ABCC3, ABCC4, ABCC5, ABCC10, ABCC11, RALBP1; Mus musculus Abca3, Abcb5, Abcg2, Abcb1a, Abcb1b, Abcc1, Abcc2, Abcc3, Abcc4, Abcc5, Abcc10, Ralbp1; Escherichia coli K-12 mdlA, mdlB; Arabidopsis thaliana ABCC10, ABCC11, ABCC12, ABCC13, ABCC14, ABCC15, ABCC1, ABCC2, ABCC3, ABCC4, ABCC5, ABCC6]
   note: natural substrates
   ids: KEGG R00159; MetaCyc RXN-12196; SABIO-RK 200; BRENDA BS141412
28. CTP + H2O + H+/in = CDP + phosphate + H+/out
   enzyme: nucleoside-triphosphate phosphatase (EC 3.6.1.15) [Homo sapiens SMPDL3A, DDX20, ENTPD4, ENTPD7, NTPCR; Mus musculus Smpdl3a, Ddx20, Entpd4, Entpd7, Ntpcr; Bacillus subtilis subsp. subtilis str. 168 ygaC]; thiamine-triphosphatase (EC 3.6.1.28) [Homo sapiens THTPA; Mus musculus Thtpa]; adenosinetriphosphatase (EC 3.6.1.3); apyrase (EC 3.6.1.5) [Homo sapiens ENTPD1, ENTPD2, ENTPD3, ENTPD8; Mus musculus Entpd1, Entpd2, Entpd3, Entpd8; Saccharomyces cerevisiae S288C YND1; Arabidopsis thaliana APY1, APY2, APY3, APY4, APY5, APY6, APY7]; nucleoside diphosphate phosphatase (EC 3.6.1.6) [Homo sapiens CANT1, ENTPD4, ENTPD5, ENTPD6; Mus musculus Cant1, Entpd4, Entpd5, Entpd6; Bacillus subtilis subsp. subtilis str. 168 ygaC]; nucleotide diphosphatase (EC 3.6.1.9) [Homo sapiens ASMTL, ENPP1, ENPP3, NUDT15; Mus musculus Enpp1, Enpp3, Nudt15; Saccharomyces cerevisiae S288C NPP1, NPP2, YOR111W; Escherichia coli K-12 yhdE, nudI; Bacillus subtilis subsp. subtilis str. 168 maf]; ATP-independent RNA helicase (EC 3.6.1.B17); RNA helicase (EC 3.6.4.13) [Homo sapiens AQR, DDX19A, DDX19B, DDX10, DDX17, DDX18, DDX1, DDX20, DDX21, DDX23, DDX24, DDX25; Mus musculus Aqr, Ddx19a, Ddx10, Ddx17, Ddx18, Ddx1, Ddx20, Ddx21, Ddx24, Ddx25, Ddx27, Ddx28; Saccharomyces cerevisiae S288C SLH1, BRR2, DBP10, DBP1, DBP2, DBP3, HCA4, DBP5, DBP6, DBP7, DBP8, DBP9; Escherichia coli K-12 dbpA, deaD, hrpA, hrpB, rhlB, rhlE, srmB; Arabidopsis thaliana At2g47680, At3g62310, At1g27900, At3g26560, MEE29, At4g16680, At4g18465, At4g01020, At5g10370, FAS4, At2g35920, At1g48650; Bacillus subtilis subsp. subtilis str. 168 cshA, cshB, dbpA, yfmL]; chaperonin ATPase (protein-folding, protecting from aggregation, protein stabilizing) (EC 3.6.4.B10); archaeal flagellar ATPase (EC 3.6.4.B6); proteasome ATPase (EC 5.6.1.5); DNA 5'-3' helicase (EC 5.6.2.3) [Homo sapiens DDX11, DNA2, ERCC2, BRIP1, HELB, TWNK, PIF1, UPF1, SETX, IGHMBP2, ZGRF1; Mus musculus Ddx11, Dna2, Ercc2, Brip1, Helb, Twnk, Pif1, Upf1, Setx, Ighmbp2, Zgrf1; Saccharomyces cerevisiae S288C CHL1, DNA2, HCS1, PIF1, RAD3, NAM7, RRM3, SEN1; Escherichia coli K-12 dinG, dnaB, recD, traI, yoaA; Arabidopsis thaliana XPD, JHS1, UPF1, At1g30680; Bacillus subtilis subsp. subtilis str. 168 dnaC, recD2, ypvA]; DNA 3'-5' helicase (EC 5.6.2.4) [Homo sapiens ASCC3, BLM, POLQ, ERCC3, FBH1, HELQ, HFM1, MCM8, MCM9, RECQL, RECQL4, RECQL5; Mus musculus Ascc3, Blm, Ercc3, Fbh1, Helq, Hfm1, Mcm8, Mcm9, Recql, Recql4, Recql5, Wrn; Saccharomyces cerevisiae S288C HFM1, HMI1, HRQ1, MPH1, SSL2, SGS1, SRS2; Escherichia coli K-12 helD, lhr, priA, recB, recG, recQ, rep, uvrD; Arabidopsis thaliana MCM8, MCM9, MER3, RECG1, RECQL2, RECQL1, RECQL3, RECQL4A, RECQL4B, RECQL5, RECQSIM, SRS2; Bacillus subtilis subsp. subtilis str. 168 addA, mrfA, pcrA, priA, recG, recQ, recS, yjcD]; H+-transporting two-sector ATPase (EC 7.1.2.2) [Homo sapiens ATP5F1B, ATP6V1A; Mus musculus Atp5f1b, Atp6v1a; Saccharomyces cerevisiae S288C ATP2, VMA1; Escherichia coli K-12 atpA, atpD, fliI; Arabidopsis thaliana atpA, At5g08670, At5g08690, At5g08680, atpB, VHA-A, YMF19; Bacillus subtilis subsp. subtilis str. 168 atpA, atpD, fliI]; ABC-type xenobiotic transporter (EC 7.6.2.2) [Homo sapiens ABCA3, ABCB5, ABCG2, ABCB1, ABCC1, ABCC2, ABCC3, ABCC4, ABCC5, ABCC10, ABCC11, RALBP1; Mus musculus Abca3, Abcb5, Abcg2, Abcb1a, Abcb1b, Abcc1, Abcc2, Abcc3, Abcc4, Abcc5, Abcc10, Ralbp1; Escherichia coli K-12 mdlA, mdlB; Arabidopsis thaliana ABCC10, ABCC11, ABCC12, ABCC13, ABCC14, ABCC15, ABCC1, ABCC2, ABCC3, ABCC4, ABCC5, ABCC6]; acid phosphatase (EC 3.1.3.2) [Homo sapiens ACP7, ACP5, ACP1, ACP2, ACP3; Mus musculus Acp7, Acp5, Acp1, Acp2, Acp3; Saccharomyces cerevisiae S288C PHO3, PHO5, PHO11, PHO12, DIA3, LTP1; Escherichia coli K-12 aphA; Arabidopsis thaliana PAP10, PAP11, PAP12, PAP13, PAP15, PAP17, PAP18, PAP19, PAP20, PAP21, PAP22, PAP23]; 5'-nucleotidase (EC 3.1.3.5) [Homo sapiens NT5C1A, NT5C1B, NT5C3A, NT5C3B, NT5C2, NT5E, ACP3; Mus musculus Nt5c1a, Nt5c1b, Nt5c3a, Nt5c3b, Nt5c2, Nt5e, Acp3; Saccharomyces cerevisiae S288C SMN1; Escherichia coli K-12 nagD, surE, ushA, yjjG, yrfG; Bacillus subtilis subsp. subtilis str. 168 yfkN, suhB, yutF]; 3-phytase (EC 3.1.3.8) [Bacillus subtilis subsp. subtilis str. 168 phy]; 2',3'-cyclic-nucleotide 2'-phosphodiesterase (EC 3.1.4.16) [Escherichia coli K-12 cpdB; Bacillus subtilis subsp. subtilis str. 168 yfkN, ymdB]; 2',3'-cyclic-nucleotide 3'-phosphodiesterase (EC 3.1.4.37) [Homo sapiens CNP; Mus musculus Cnp; Saccharomyces cerevisiae S288C CPD1; Arabidopsis thaliana At4g18930]
   note: natural substrates
   ids: KEGG R00569; MetaCyc RXN-12195; SABIO-RK 209; BRENDA BS141413
29. CTP + reduced thioredoxin = dCTP + oxidized thioredoxin + H2O
   enzyme: ribonucleoside-diphosphate reductase (EC 1.17.4.1) [Homo sapiens RRM1, RRM2B, RRM2; Mus musculus Rrm1, Rrm2b, Rrm2; Saccharomyces cerevisiae S288C RNR1, RNR2, RNR3, RNR4; Escherichia coli K-12 nrdA, nrdB, nrdE, nrdF; Arabidopsis thaliana RNR2B, RNR1, RNR2A, TSO2; Bacillus subtilis subsp. subtilis str. 168 nrdEB, nrdE, nrdF, yosP]; ribonucleoside-triphosphate reductase (thioredoxin) (EC 1.17.4.2)
   note: natural substrates
   ids: KEGG R02022; MetaCyc RXN-21264; SABIO-RK 491; BRENDA BS287789
30. UTP + reduced thioredoxin = dUTP + oxidized thioredoxin + H2O
   enzyme: ribonucleoside-triphosphate reductase (thioredoxin) (EC 1.17.4.2)
   note: natural substrates, generic
   ids: KEGG R02023; MetaCyc RXN-21265; BRENDA BS287790
31. CDP + reduced thioredoxin = dCDP + oxidized thioredoxin + H2O
   enzyme: ribonucleoside-diphosphate reductase (EC 1.17.4.1) [Homo sapiens RRM1, RRM2B, RRM2; Mus musculus Rrm1, Rrm2b, Rrm2; Saccharomyces cerevisiae S288C RNR1, RNR2, RNR3, RNR4; Escherichia coli K-12 nrdA, nrdB, nrdE, nrdF; Arabidopsis thaliana RNR2B, RNR1, RNR2A, TSO2; Bacillus subtilis subsp. subtilis str. 168 nrdEB, nrdE, nrdF, yosP]; ribonucleoside-triphosphate reductase (thioredoxin) (EC 1.17.4.2)
   note: natural substrates
   ids: KEGG R02024; MetaCyc CDPREDUCT-RXN; SABIO-RK 240; BRENDA BS287792
32. UDP + reduced thioredoxin = dUDP + oxidized thioredoxin + H2O
   enzyme: ribonucleoside-diphosphate reductase (EC 1.17.4.1) [Homo sapiens RRM1, RRM2B, RRM2; Mus musculus Rrm1, Rrm2b, Rrm2; Saccharomyces cerevisiae S288C RNR1, RNR2, RNR3, RNR4; Escherichia coli K-12 nrdA, nrdB, nrdE, nrdF; Arabidopsis thaliana RNR2B, RNR1, RNR2A, TSO2; Bacillus subtilis subsp. subtilis str. 168 nrdEB, nrdE, nrdF, yosP]; ribonucleoside-triphosphate reductase (thioredoxin) (EC 1.17.4.2)
   note: natural substrates, generic
   ids: KEGG R02018; MetaCyc UDPREDUCT-RXN; BRENDA BS287795
33. 2-methyl-N-carbamoyl-beta-alanine + H2O = 2-methyl-beta-alanine + CO2 + NH3
   enzyme: beta-ureidopropionase (EC 3.5.1.6) [Homo sapiens UPB1; Mus musculus Upb1; Arabidopsis thaliana PYD3]
   note: natural substrates
   ids: KEGG R04666; MetaCyc RXN-11210; BRENDA BS370777
34. cytidine-2',3'-cyclic monophosphate + H2O = 3'-CMP
   enzyme: 2',3'-cyclic-nucleotide 2'-phosphodiesterase (EC 3.1.4.16) [Escherichia coli K-12 cpdB; Bacillus subtilis subsp. subtilis str. 168 yfkN, ymdB]; phosphoribosyl 1,2-cyclic phosphate phosphodiesterase (EC 3.1.4.55) [Escherichia coli K-12 phnP]; pancreatic ribonuclease (EC 4.6.1.18) [Homo sapiens RNASE1, RNASE2; Mus musculus Rnase1, Rnase2, Rnase2b]
   note: natural substrates
   ids: KEGG R03929; MetaCyc RXN-14112; SABIO-RK 518; BRENDA BS372803
35. uridine 5'-phosphate + H2O = uridine + phosphate
   enzyme:  (EC 3.1.3); alkaline phosphatase (EC 3.1.3.1) [Homo sapiens ALPP, ALPI, ALPG, ALPL; Mus musculus Iap, Alpg, Alpl; Saccharomyces cerevisiae S288C PHO8; Escherichia coli K-12 phoA; Bacillus subtilis subsp. subtilis str. 168 phoB, phoA, phoD]; acid phosphatase (EC 3.1.3.2) [Homo sapiens ACP7, ACP5, ACP1, ACP2, ACP3; Mus musculus Acp7, Acp5, Acp1, Acp2, Acp3; Saccharomyces cerevisiae S288C PHO3, PHO5, PHO11, PHO12, DIA3, LTP1; Escherichia coli K-12 aphA; Arabidopsis thaliana PAP10, PAP11, PAP12, PAP13, PAP15, PAP17, PAP18, PAP19, PAP20, PAP21, PAP22, PAP23]; inositol-phosphate phosphatase (EC 3.1.3.25) [Homo sapiens IMPA1, IMPA2; Mus musculus Impa1, Impa2; Saccharomyces cerevisiae S288C INM1, INM2; Escherichia coli K-12 suhB; Arabidopsis thaliana HISN7, IMPL1, VTC4; Bacillus subtilis subsp. subtilis str. 168 suhB]; 5'-nucleotidase (EC 3.1.3.5) [Homo sapiens NT5C1A, NT5C1B, NT5C3A, NT5C3B, NT5C2, NT5E, ACP3; Mus musculus Nt5c1a, Nt5c1b, Nt5c3a, Nt5c3b, Nt5c2, Nt5e, Acp3; Saccharomyces cerevisiae S288C SMN1; Escherichia coli K-12 nagD, surE, ushA, yjjG, yrfG; Bacillus subtilis subsp. subtilis str. 168 yfkN, suhB, yutF]; 5'-deoxynucleotidase (EC 3.1.3.89) [Homo sapiens NT5C1A, NT5E, HDDC2; Mus musculus Nt5c1a, Nt5e, Hddc2; Saccharomyces cerevisiae S288C YBR242W, YGK1; Escherichia coli K-12 yfbR]; 7-methylguanosine nucleotidase (EC 3.1.3.91) [Homo sapiens NT5C3A, NT5C3B, NT5E; Mus musculus Nt5c3a, Nt5c3b, Nt5e; Saccharomyces cerevisiae S288C SMN1]; 2',3'-cyclic-nucleotide 2'-phosphodiesterase (EC 3.1.4.16) [Escherichia coli K-12 cpdB; Bacillus subtilis subsp. subtilis str. 168 yfkN, ymdB]; nucleotide diphosphatase (EC 3.6.1.9) [Homo sapiens ASMTL, ENPP1, ENPP3, NUDT15; Mus musculus Enpp1, Enpp3, Nudt15; Saccharomyces cerevisiae S288C NPP1, NPP2, YOR111W; Escherichia coli K-12 yhdE, nudI; Bacillus subtilis subsp. subtilis str. 168 maf]
   note: natural substrates
   ids: KEGG R00963; MetaCyc RXN-14025; SABIO-RK 210; BRENDA BS382924
36. 2',3'-cyclic UMP + H2O = uridine 3'-phosphate
   enzyme: pancreatic ribonuclease (EC 4.6.1.18) [Homo sapiens RNASE1, RNASE2; Mus musculus Rnase1, Rnase2, Rnase2b]; 2',3'-cyclic-nucleotide 2'-phosphodiesterase (EC 3.1.4.16) [Escherichia coli K-12 cpdB; Bacillus subtilis subsp. subtilis str. 168 yfkN, ymdB]
   note: natural substrates
   ids: KEGG R03538; MetaCyc RXN-14091; SABIO-RK 516; BRENDA BS453564
37. 3'-UMP + H2O = uridine + phosphate
   enzyme: alkaline phosphatase (EC 3.1.3.1) [Homo sapiens ALPP, ALPI, ALPG, ALPL; Mus musculus Iap, Alpg, Alpl; Saccharomyces cerevisiae S288C PHO8; Escherichia coli K-12 phoA; Bacillus subtilis subsp. subtilis str. 168 phoB, phoA, phoD]; acid phosphatase (EC 3.1.3.2) [Homo sapiens ACP7, ACP5, ACP1, ACP2, ACP3; Mus musculus Acp7, Acp5, Acp1, Acp2, Acp3; Saccharomyces cerevisiae S288C PHO3, PHO5, PHO11, PHO12, DIA3, LTP1; Escherichia coli K-12 aphA; Arabidopsis thaliana PAP10, PAP11, PAP12, PAP13, PAP15, PAP17, PAP18, PAP19, PAP20, PAP21, PAP22, PAP23]; inositol-phosphate phosphatase (EC 3.1.3.25) [Homo sapiens IMPA1, IMPA2; Mus musculus Impa1, Impa2; Saccharomyces cerevisiae S288C INM1, INM2; Escherichia coli K-12 suhB; Arabidopsis thaliana HISN7, IMPL1, VTC4; Bacillus subtilis subsp. subtilis str. 168 suhB]; nucleotidase (EC 3.1.3.31); 3'-nucleotidase (EC 3.1.3.6) [Escherichia coli K-12 cpdB, surE; Bacillus subtilis subsp. subtilis str. 168 yfkN]; Aspergillus nuclease S1 (EC 3.1.30.1) [Arabidopsis thaliana ENDO1, ENDO2, ENDO3, ENDO4, ENDO5]; 2',3'-cyclic-nucleotide 2'-phosphodiesterase (EC 3.1.4.16) [Escherichia coli K-12 cpdB; Bacillus subtilis subsp. subtilis str. 168 yfkN, ymdB]
   note: natural substrates
   ids: KEGG R01877; MetaCyc RXN-14115; SABIO-RK 487; BRENDA BS64626
38. 5'-CMP + H2O = cytosine + ribose 5-phosphate
   enzyme: pyrimidine-5'-nucleotide nucleosidase (EC 3.2.2.10) [Escherichia coli K-12 ppnN]
   note: natural substrates
   ids: KEGG R00510; MetaCyc RXN-14065; BRENDA BS94787
39. P1,P4-bis(5'-uridyl) tetraphosphate + H2O = UTP + UMP
   enzyme: bis(5'-nucleosyl)-tetraphosphatase (asymmetrical) (EC 3.6.1.17) [Homo sapiens NUDT2; Mus musculus Nudt2; Arabidopsis thaliana NUDT25; Bacillus subtilis subsp. subtilis str. 168 prpE]; phosphodiesterase I (EC 3.1.4.1) [Homo sapiens ENPP1, ENPP3, FAN1; Mus musculus Enpp1, Enpp3, Fan1; Saccharomyces cerevisiae S288C NPP1, NPP2; Arabidopsis thaliana FAN1]
   note: natural substrates
   ids: KEGG R00969; BRENDA BS141231
40. ATP + 5-hydroxymethyl-dCMP = ADP + 5-hydroxymethyl-dCDP
   enzyme: T2-induced deoxynucleotide kinase (EC 2.7.4.12)
   note: natural substrates
   ids: KEGG R00140; BRENDA BS358192
41. 2'-Deoxy-5-hydroxymethylcytidine-5'-diphosphate + ATP <=> 2'-Deoxy-5-hydroxymethylcytidine-5'-triphosphate + ADP
   enzyme: nucleoside-diphosphate kinase (EC 2.7.4.6) [Homo sapiens CMPK2, AK1, AK4, AK5, AK7, AK8, AK9, CMPK1, NME6, NME1, NME2, NME3; Mus musculus Cmpk2, Ak1, Ak4, Ak5, Ak7, Ak8, Ak9, Cmpk1, Nme6, Nme1, Nme2, Nme3; Saccharomyces cerevisiae S288C YNK1; Escherichia coli K-12 ndk; Arabidopsis thaliana NDK1, NDPK2, NDPK3, NDK4, At1g17410; Bacillus subtilis subsp. subtilis str. 168 ndk]
   note: natural substrates
   ids: KEGG R00139
42. (R)-5,6-Dihydrothymine + NADP+ <=> Thymine + NADPH + H+
   enzyme: dihydropyrimidine dehydrogenase (NADP+) (EC 1.3.1.2) [Homo sapiens DPYD; Mus musculus Dpyd; Arabidopsis thaliana PYD1]
   note: natural substrates
   ids: KEGG R01415
43. (R)-5,6-Dihydrothymine + H2O <=> (R)-3-Ureidoisobutyrate
   enzyme: dihydropyrimidinase (EC 3.5.2.2) [Homo sapiens DPYS; Mus musculus Dpys; Arabidopsis thaliana PYD2]
   note: natural substrates
   ids: KEGG R03055
44. thymidine + phosphate = thymine + 2-deoxy-alpha-D-ribose 1-phosphate
   enzyme: pyrimidine-nucleoside phosphorylase (EC 2.4.2.2) [Escherichia coli K-12 ppnP; Bacillus subtilis subsp. subtilis str. 168 pdp]; uridine phosphorylase (EC 2.4.2.3) [Homo sapiens UPP1, UPP2; Mus musculus Upp1, Upp2; Escherichia coli K-12 udp]; thymidine phosphorylase (EC 2.4.2.4) [Homo sapiens TYMP; Mus musculus Tymp; Escherichia coli K-12 deoA]
   note: natural substrates
   ids: KEGG R01570; MetaCyc THYM-PHOSPH-RXN; SABIO-RK 79; BRENDA BR47547,BS355326